Protein: CDC42 (cell division cycle 42)
Organism: Homo sapiens
Source: PhosphoSitePlus regulatory sites
Protein type: G protein; G protein, monomeric; G protein, monomeric, Rho; Motility/polarity/chemotaxis
UniProt: P60953

Modified sites with a known effect (2):
- Y64 phosphorylation: DTAGQEDyDRLRPLS | domain Ras | function: activity, induced; molecular association, regulation | process: cell growth, altered | protein binding: RhoGDI alpha (induced) | note: Cdc42 Y64A mutant is impaired in transforming NIH 3T3 cells. | PMID 14506284
- K166 ubiquitylation: ALTQKGLkNVFDEAI | domain Ras | function: protein degradation; molecular association, regulation | process: carcinogenesis, inhibited; cell growth, inhibited; cytoskeletal reorganization | protein binding: PAK6 (disrupted) | PMID 28661476
